MNXR169852: beta-D-galactosyl-(1->3)-N-acetyl-beta-D-galactosaminide alpha-2,3-sialyltransferase

Reaction: CMP + an N-acetyl-alpha-neuraminyl-(2->3)-beta-D-galactosyl-(1->3)-N-acetyl-beta-D-galactosaminyl derivative = CMP-N-acetyl-beta-neuraminate + a beta-D-galactosyl-(1->3)-N-acetyl-beta-D-galactosaminyl derivative
Not balanced or not checked.
EC numbers: 2.4.3.2 (beta-D-galactosyl-(1->3)-N-acetyl-beta-D-galactosaminide alpha-2,3-sialyltransferase)

The same reaction in each source database:
- Rhea 52380: a beta-D-galactosyl-(1->3)-N-acetyl-beta-D-galactosaminyl derivative + CMP-N-acetyl-beta-neuraminate = an N-acetyl-alpha-neuraminyl-(2->3)-beta-D-galactosyl-(1->3)-N-acetyl-beta-D-galactosaminyl derivative + CMP + H(+)
